Pathway figure: The nuclear transport cycle
Paper: The Ran Pathway in Drosophila melanogaster Mitosis. Jack W. C. Chen, et al. Front Cell Dev Biol. 2015;3:74. PMC4659922, F2
Possible Drosophila melanogaster genes, matched automatically to the figure's text: Ran, cas, Imp, pi, Rcc1

Caption: The nuclear transport cycle. During nuclear import, Importins in the cytoplasm recognize and bind to the Nuclear Localization Signal (NLS) of a target protein. The complex of cargo plus the Importin α/β dimer docks at the cytoplasmic side of the nuclear pore and is transported into the nucleus. Subsequently, Ran.GTP in the nucleus binds to Importin β, resulting in disassembly of the complex and releasing the cargo into the nuclear space. Importin α is then recycled back to the cytosol by the Exportin Cellular Apoptosis Susceptibility (Cas) protein via normal Ran-dependent export pathways (Kutay et al., ; Tekotte et al., ), while the Importin β/Ran.GTP complex is transported separately (Kose et al., ). Upon reaching the cytosolic side of the nuclear envelope, Ran.GTPase Activating Protein 1 (RanGAP1) and Ran Binding Proteins (RanBPs) stimulate Ran-dependent GTP hydrolysis, causing release of Importin β from Ran (Kutay et al., ; Lounsbury and Macara, ; Seewald et al., ). RanGAP1 is unable to directly affect Ran.GTP complexed with either importins or exportins, and instead acts via one of several Ran binding proteins (RanBPs) (Bischoff and Görlich, ; Floer et al., ; Kutay et al., ; Lounsbury and Macara, ). Nuclear export follows a similar process; Exportins such as chromosome region maintenance 1 (Crm1) recognize and bind to Nuclear Export Signals (NESs) on target proteins. Exportin, Ran.GTP, and cargo form a complex which passes out of the nucleus through the nuclear pore and, as described above (not shown) (Fornerod and Ohno, ; Kuersten et al., ). Cytosolic Ran.GDP is transported into the nucleus, where the chromatin-bound Ran guanine exchange factor (RanGEF) RCC1 re-generates a pool of Ran.GTP (Ohtsubo et al., ; Bischoff and Ponstingl, ; Klebe et al., ). Thus, the spatial restriction of RanGAP1, RanBPs, and RCC1 results in a large cytoplasmic pool of Ran.GDP and a large nuclear pool of Ran.GTP (Bischoff et al., ; Klebe et al., ).
